MNXR193332: 3-oxoacyl-[acyl-carrier-protein] reductase

Reaction: a (3R)-3-hydroxy-8-methylnonanoyl-[acp] + NADP(+) = an 8-methyl-3-oxononanoyl-[acp] + H(+) + NADPH
Mass and charge balanced.
EC numbers: 1.1.1.100 (3-oxoacyl-[acyl-carrier-protein] reductase)

The same reaction in each source database:
- MetaCyc RXN-21686: a (3R)-3-hydroxy-8-methylnonanoyl-[acp] + NADP+ <= an 8-methyl-3-oxononanoyl-[acp] + NADPH + H+
